MNXR122892: alpha,alpha-trehalose synthase

Reaction: D-glucose + an NDP-alpha-D-glucose = alpha,alpha-trehalose + H(+) + a nucleoside diphosphate
Mass and charge balanced.
Compounds:
- D-glucose (MNXM1364061; chebi:4167), C6H12O6, charge 0, SMILES OC[C@H]1OC(O)[C@H](O)[C@@H](O)[C@@H]1O
- an NDP-alpha-D-glucose (MNXM741133; metacycM:NDP-alpha-D-glucoses), C11H18O14P2*2, charge -2, SMILES [*][C@@H]1[C@H](O)[C@@H](COP(=O)([O-])OP(=O)([O-])O[C@H]2O[C@H](CO)[C@@H](O)[C@H](O)[C@H]2O)O[C@H]1[*]
- alpha,alpha-trehalose (MNXM1364185; chebi:16551), C12H22O11, charge 0, SMILES OC[C@H]1O[C@H](O[C@H]2O[C@H](CO)[C@@H](O)[C@H](O)[C@H]2O)[C@H](O)[C@@H](O)[C@@H]1O
- H(+) (MNXM1; mnx:PROTON), H, charge 1, SMILES [H+]
- a nucleoside diphosphate (MNXM735701; metacycM:Nucleoside-Diphosphates), C5H7O9P2*2, charge -3, SMILES [*][C@@H]1[C@H](O)[C@@H](COP(=O)([O-])OP(=O)([O-])[O-])O[C@H]1[*]
EC numbers: 2.4.1.245 (alpha,alpha-trehalose synthase)

The same reaction in each source database:
- MetaCyc RXN-9603: an NDP-alpha-D-glucose + D-glucopyranose <=> alpha,alpha-trehalose + a nucleoside diphosphate + H+
